Aspartate metabolism in Lactiplantibacillus plantarum
Subsystem of Ankrah2021 - Genome scale metabolic model of Drosophila gut microbe Lactobacillus plantarum (BioModels MODEL2002040006), a genome-scale metabolic model of Lactiplantibacillus plantarum. It holds 2 reactions and 2 genes.

reaction | equation | compartment | EC | gene rule | PMID
ASPR: Aspartate racemase | D-Aspartate <-> L-Aspartate | cytoplasm | 5.1.1.13 | LpDm1_1916 | -
ASPT: L-aspartase | L-Aspartate -> Fumarate + Ammonium | cytoplasm | 4.3.1.1 | LpDm1_1432 | -